Organism: Homo sapiens
Source: UniProt tissue, tissue

Members (17):
- ARTN, ATL2, ATL3, CC2D1B, ENPP2, GABBR1, GALR2, GPR139, GPR156, NR1D1, NR1D2, NTF3, PLA2G10, QRFPR, RXFP3, S1PR5, SLC6A16

Category: Peripheral tissues